L-Histidinal (cpd01324) in ModelSEED biochemistry

formula C6H11N3O, charge 2, mass 140.0; SMILES [NH3+][C@H](C=O)Cc1c[nH]c[nH+]1; InChIKey VYOIELONWKIZJS-YFKPBYRVSA-P

Synonyms: (2S)-1-(1H-imidazol-4-yl)-3-oxopropan-2-aminium; L-histidinal cation; histidinal

KEGG C01929; MetaCyc HISTIDINAL; ChEBI 64802

Formed in:
- NAD + L-Histidinol <=> NADH + 3 H+ + L-Histidinal (rxn02159, EC 1.1.1.23)
Consumed in:
- H2O + NAD + L-Histidinal => NADH + 3 H+ + L-Histidine (rxn00863, EC 1.1.1.23)
- H2O + 2 NAD + L-Histidinal <=> 2 NADH + 2 H+ + L-Histidine (rxn05934, EC 1.1.1.23, 1.1.1.24)
- NAD + L-Histidinal => NADH + L-Histidine (rxn30696)